transfluthrin
Apodemus agrarius, Comparative Toxicogenomics Database, MeSH C560613

Transfluthrin results in increased expression of mRNA:
- COX1, CYP1A1, GHR, SHBG (PMID 33822518)

Effects on cell and tissue processes:
- transfluthrin results in decreased cellular metabolic process, in Embryo, Mammalian, Fibroblasts, Cells, Cultured (PMID 33822518)
